An enzyme

[Reaction]
  D-ribose = D-ribulose

[Reactions in KEGG]
  D-Ribose <=> D-Ribulose (R01081)

[Substrates]
  D-ribose

[Products]
  D-ribulose

The enzyme described above: ribose isomerase
EC 5.3.1.20
Class: Isomerases > Intramolecular oxidoreductases > Interconverting aldoses and ketoses, and related compounds
Systematic name: D-ribose aldose-ketose-isomerase
Also called: D-ribose isomerase; D-ribose ketol-isomerase

[Comment]
  Also acts on L-lyxose and L-rhamnose.

[History]
  EC 5.3.1.20 created 1978

[References]
  Izumori K et al. Purification, crystallization, and properties of D-ribose isomerase from Mycobacterium smegmatis. J Biol Chem 250:8085-7 (1975) PMID:240851
